ELL
Type: protein
Organism: Homo sapiens
Identifier: P55199
Protein name: RNA polymerase II elongation factor ELL

Curated causal relations that act on it:
1. EAF1 (ELL-associated factor 1) up-regulates ELL by binding.
  Evidence (PMID 16006523; Homo sapiens): Positive regulation of ell elongation activity depends on stable binding of eaf1 to the ell n terminus
2. EAF2 (ELL-associated factor 2) up-regulates ELL by binding.
  Evidence (PMID 16006523; Homo sapiens): The eaf1-related eaf2 protein is also a positive regulator of ell elongation activity